# Hepatoma-derived growth factor-related protein 2 (gene HDGFL2, UniProt Q7Z4V5, HMDBP12782); also called HDGF-related protein 2, HRP-2, Hepatoma-derived growth factor 2, HDGF-2

Organism: Homo sapiens
Specific function: Involved in cellular growth control, through the regulation of cyclin D1 expression.
Domains: PWWP (PF00855), LEDGF (PF11467)

## Associated metabolites
Cyclin D1

## Gene Ontology
Biological process: regulation of transcription from RNA polymerase II promoter; positive regulation of cell growth
Cellular component: nucleus
Molecular function: transcription cofactor activity; double-stranded DNA binding

## References
PMID 15489334, PMID 18669648, PMID 17081983, PMID 17525332, PMID 16964243, PMID 12975309, PMID 15057824, PMID 20068231, PMID 23186163, PMID 21269460, PMID 24275569, PMID 28112733, PMID 21406692, PMID 25689719, PMID 21720545